Olfr520 (MGI:MGI:3030354)
Organism: Mus musculus
Type: Gene Ontology causal activity model

Annotated activities:
- Or2at4 acts causally upstream of or within sensory perception of smell [PMID 14611657]
- Or2at4 acts causally upstream of or within G protein-coupled receptor signaling pathway [PMID 14611657]
- Or2at4 has olfactory receptor activity [PMID 14611657]
Other statements:
- Or2at4 (located in membrane) [PMID 14611657]